EC 2.7.11.4: [3-methyl-2-oxobutanoate dehydrogenase (acetyl-transferring)] kinase (BRENDA) (part 2 of 2)

Popov, K.M.; Shimomura, Y.; Hawes, J.W.; Harris, R.A. Branched-chain alpha-keto acid dehydrogenase kinase (2000), Methods Enzymol., 324, 162-178.
Organisms: Rattus norvegicus
Substrates and products: ATP + histone II-S -> ?; ATP + [3-methyl-2-oxobutanoate dehydrogenase (lipoamide)] -> ADP + [3-methyl-2-oxobutanoate dehydrogenase (lipoamide)] phosphate
Inhibitors (-): 2-Chloroisohexanoate (50% inhibition at 0.014 mM); Dichloroacetate (50% inhibition at 1.8 mM)
Specific activity: 0.0268 µmol/min/mg (liver enzyme); 0.0357-0.09 µmol/min/mg (heart enzyme, depending on purification method); 0.05 µmol/min/mg (recombinant enzyme)
Source tissue: heart; liver
Molecular weight: 44000-45000 Da (SDS-PAGE)
Purification: liver enzyme, heart enzyme and recombinant enzyme expressed in Escherichia coli

Popov, K.M.; Zhao, Y.; Shimomura, Y.; Jaskiewicz, J.; Kedishvili, N.Y.; Irwin, J.; Goodwin, G.W.; Harris, R.A. Dietary control and tissue specific expression of branched-chain alpha-ketoacid dehydrogenase kinase (1995), Arch. Biochem. Biophys., 316, 148-154.
Organisms: Rattus norvegicus
Protein: male Wistar
Substrates and products: ATP + [3-methyl-2-oxobutanoate dehydrogenase (lipoamide)] -> ADP + [3-methyl-2-oxobutanoate dehydrogenase (lipoamide)] phosphate
Localisation: mitochondrion
Source tissue: heart; kidney; liver (malnutrition results in changed amounts of enzyme level)

Li, J.; Wynn, R.M.; Machius, M.; Chuang, J.L.; Karthikeyan, S.; Tomchick, D.R.; Chuang, D.T. Cross-talk between thiamin diphosphate binding and phosphorylation loop conformation in human branched-chain alpha-keto acid decarboxylase/dehydrogenase (2004), J. Biol. Chem., 279, 32968-32978.
Organisms: Rattus norvegicus
Natural substrates and products: ATP + branched-chain alpha-keto acid decarboxylase/dehydrogenase -> ADP + phosphorylated branched-chain alpha-keto acid decarboxylase/dehydrogenase (inactivation of the substrate enzyme)
Substrates and products: ATP + branched-chain alpha-keto acid decarboxylase/dehydrogenase -> ADP + phosphorylated branched-chain alpha-keto acid decarboxylase/dehydrogenase (recombinant human wild-type and mutant substrate proteins, overview, phosphorylation at Ser301 and Ser302 in the phosphorylation loop of decarboxylase E1b component of the large branched-chain alpha-keto acid dehydrogenase complex, loop structure, overview)
Cofactors: ATP
Metals and ions: Mg2+
Inhibitors (-): binding of thiamin diphosphate cofactor to branched-chain alpha-keto acid decarboxylase/dehydrogenase, which induces a phosphorylation loop conformation change, inhibits the phosphorylation of the protein by the BCKD kinase, no inhibition of phosphorylation of mutant R287A, D295A, Y300F, and R301A E1B components
pH optimum: 7.4 (assay at)
Temperature optimum: 22 °C (assay at room temperature)
Names used: BCKD kinase; branched-chain alpha-keto acid decarboxylase/dehydrogenase kinase

Wang, X.; Price, S.R. Differential regulation of branched-chain alpha-ketoacid dehydrogenase kinase expression by glucocorticoids and acidification in LLC-PK1-GR101 cells (2004), Am. J. Physiol. Renal. Physiol., 286, F504-508.
Organisms: Sus scrofa
Natural substrates and products: BCKD kinase transcription regulation, overview
Inhibitors (-): dexamethasone (decreases enzyme expression level in renal tubule cells)
Localisation: mitochondrion
Source tissue: kidney; LLC-PK-1-GR101 cell (LLC-PK1 renal tubule cell line expressing the Rattus norvegicus glucocorticoid receptor GR); enzyme expression analysis; renal tubule
Cloning: BCKD kinase transcription regulation, overview
Purification: partially from mitochondria
Names used: BCKD kinase; branched-chain alpha-ketoacid dehydrogenase kinase

Muller, E.A.; Danner, D.J. Tissue-specific translation of murine branched-chain alpha-ketoacid dehydrogenase kinase mRNA is dependent upon an upstream open reading frame in the 5'-untranslated region (2004), J. Biol. Chem., 279, 44645-44655.
Organisms: Mus musculus
Natural substrates and products: ATP + branched-chain alpha-keto acid decarboxylase/dehydrogenase -> ADP + phosphorylated branched-chain alpha-keto acid decarboxylase/dehydrogenase (the catalyzed reversible specific phosphorylation of the BCKD subunit regulates the first committed step in the pathway for leucine, isoleucine, and valine catabolism)
Substrates and products: ATP + branched-chain alpha-keto acid decarboxylase/dehydrogenase -> ADP + phosphorylated branched-chain alpha-keto acid decarboxylase/dehydrogenase
Cofactors: ATP
Activators (+): tissue-specific translation of branched-chain alpha-ketoacid dehydrogenase kinase mRNA is dependent upon an upstream open reading frame in the 5'-untranslated region
Localisation: mitochondrion
Source tissue: BNL CL.2 cell (liver cell line); C2C12 cell (undifferentiated myoblast cell line); fibroblast; liver; tissue distribution, tissue-specific translation of branched-chain alpha-ketoacid dehydrogenase kinase mRNA is dependent upon an upstream open reading frame in the 5'-untranslated region, thus mRNA and protein level do not correlate; myoblast; myotube; NIH-3T3 cell (fibroblast cell line); skeletal muscle
Cloning: DNA sequence determination and analysis, promotor region footprinting, expression analysis, mechanism of the enzyme expression regulation
Names used: BCKD kinase; branched-chain alpha-ketoacid dehydrogenase kinase

Murakami, T.; Matsuo, M.; Shimizu, A.; Shimomura, Y. Dissociation of branched-chain alpha-keto acid dehydrogenase kinase (BDK) from branched-chain alpha-keto acid dehydrogenase complex (BCKDC) by BDK inhibitors (2005), J. Nutr. Sci. Vitaminol., 51, 48-50.
Organisms: Rattus norvegicus
Natural substrates and products: ATP + branched-chain alpha-keto acid decarboxylase/dehydrogenase -> ADP + phosphorylated branched-chain alpha-keto acid decarboxylase/dehydrogenase (the enzyme catalyzes the regulatory inactivation of the rate limiting enzyme in branched-chain amino acid catabolism)
Substrates and products: ATP + branched-chain alpha-keto acid decarboxylase/dehydrogenase -> ADP + phosphorylated branched-chain alpha-keto acid decarboxylase/dehydrogenase (phosphorylation of the branched-chain alpha-keto acid dehydrogenase complex leads to its inactivation, BDK itself is regulated via protein-protein interaction with the BCKD complex)
Cofactors: ATP
Inhibitors (-): alpha-Chloroisocaproate (inhibits the enzyme by releasing it from the BCKD complex via dissociation); alpha-Ketoisocaproate (inhibits the enzyme by releasing it from the BCKD complex via dissociation); alpha-ketoisovalerate (inhibits the enzyme by releasing it from the BCKD complex via dissociation); clofibric acid and thiamine diphosphate do not affect the protein-protein interaction of BDK with the BCKD complex
Source tissue: liver
Names used: BDK; branched-chain alpha-keto acid dehydrogenase kinase

Howarth, K.R.; Burgomaster, K.A.; Phillips, S.M.; Gibala, M.J. Exercise training increases branched-chain oxoacid dehydrogenase kinase content in human skeletal muscle (2007), Am. J. Physiol., 293, R1335-R1341.
Organisms: Homo sapiens
Natural substrates and products: the branched-chain oxoacid dehydrogenase complex, BCOAD, is rate determining for the oxidation of branched-chain amino acids in skeletal muscle
Activators (+): exercise training increases branched-chain oxoacid dehydrogenase kinase content in human skeletal muscle, mechanism, overview
Source tissue: skeletal muscle
Names used: BCOAD; branched-chain oxoacid dehydrogenase complex; branched-chain oxoacid dehydrogenase kinase

Kuzuya, T.; Katano, Y.; Nakano, I.; Hirooka, Y.; Itoh, A.; Ishigami, M.; Hayashi, K.; Honda, T.; Goto, H.; Fujita, Y.; Shikano, R.; Muramatsu, Y.; Bajotto, G.; Tamura, T.; Tamura, N.; Shimomura, Y. Regulation of branched-chain amino acid catabolism in rat models for spontaneous type 2 diabetes mellitus (2008), Biochem. Biophys. Res. Commun., 373, 94-98.
Organisms: Rattus norvegicus
Natural substrates and products: The branched-chain alpha-keto acid dehydrogenase complex is the most important regulatory enzyme in branched-chain amino acid catabolism, regulation of hepatic BCKDH complex activity in spontaneous type 2 diabetes Otsuka Long-Evans Tokushima Fatty rats and Zucker diabetic fatty rats, both showing reduced enzyme activity, overview
Activators (+): dietary supplementation of branched-chain amino acid over several weeks increases the enzyme activity in spontaneous type II diabetic rats, overview
Source tissue: liver (type 2 diabetes Otsuka Long-Evans Tokushima Fatty rats and Zucker diabetic fatty rats)
Names used: BCKDH; branched-chain alpha-keto acid dehydrogenase

Akita, K.; Fujimura, Y.; Bajotto, G.; Shimomura, Y. Inhibition of branched-chain alpha-ketoacid dehydrogenase kinase by thiamine pyrophosphate at different potassium ionic levels (2009), Biosci. Biotechnol. Biochem., 73, 1189-1191.
Organisms: Rattus norvegicus
Metals and ions: K+
Inhibitors (-): alpha-Chloroisocaproate; thiamine diphosphate
Ki: 0.0032 mM for thiamine diphosphate (20 mM K+); 0.0164 mM for thiamine diphosphate (100 mM K+)
IC50: 0.0046 mM for thiamine diphosphate (20 mM K+); 0.006 mM for alpha-Chloroisocaproate (100 mM K+); 0.008 mM for thiamine diphosphate (100 mM K+); 0.031 mM for alpha-Chloroisocaproate (10 mM K+)
Source tissue: heart; liver
Names used: branched-chain alpha-ketoacid dehydrogenase kinase

Doisaki, M.; Katano, Y.; Nakano, I.; Hirooka, Y.; Itoh, A.; Ishigami, M.; Hayashi, K.; Goto, H.; Fujita, Y.; Kadota, Y.; Kitaura, Y.; Bajotto, G.; Kazama, S.; Tamura, T.; Tamura, N.; Feng, G.G.; Ishikawa, N.; Shimomura, Y. Regulation of hepatic branched-chain alpha-keto acid dehydrogenase kinase in a rat model for type 2 diabetes mellitus at different stages of the disease (2010), Biochem. Biophys. Res. Commun., 393, 303-307.
Organisms: Rattus norvegicus
Natural substrates and products: ATP + [3-methyl-2-oxobutanoate dehydrogenase (acetyl-transferring)] -> ADP + [3-methyl-2-oxobutanoate dehydrogenase (acetyl-transferring)] phosphate (inactivation by phosphorylation of BCKDH)
Cofactors: ATP
Function: malfunction (the BDK activity is decreased in the livers of streptozotocin-induced diabetic rats); activity of BDK practically corresponds with plasma insulin concentrations; physiological function (branched-chain alpha-keto acid dehydrogenase kinase is responsible for the regulation of branched-chain alpha-keto acid dehydrogenase complex, which is the rate-limiting enzyme in the catabolism of branched-chain amino acids)
Expression: up-regulated (insulin is known to increase the enzyme expression in cultured rat hepatocytes)
Source tissue: hepatocyte; liver (activity of BDK is higher in fatty diabetic rats than in lean non-diabetic rats)
Cloning: BDK quantitative real-time PCR expression analysis
Names used: BCKDH kinase; BDK; branched-chain alpha-keto acid dehydrogenase kinase

Novarino, G.; El-Fishawy, P.; Kayserili, H.; Meguid, N.; Scott, E.; Schroth, J.; Silhavy, J.; Kara, M.; Khalil, R.; Ben-Omran, T.; Ercan-Sencicek, A.; Hashish, A.; Sanders, S.; Gupta, A.; Hashem, H.; Matern, D.; Gabriel, S.; Sweetman, L.; Rahimi, Y.; Harr Mutations in BCKD-kinase lead to a potentially treatable form of autism with epilepsy (2012), Science, 338, 394-397.
Organisms: Homo sapiens
Natural substrates and products: ATP + [3-methyl-2-oxobutanoate dehydrogenase (acetyl-transferring)] -> ADP + [3-methyl-2-oxobutanoate dehydrogenase (acetyl-transferring)] phosphate (phosphorylation-mediated inactivation of the E1alpha subunit of branched-chain ketoacid dehydrogenase, BCKDH)
Substrates and products: ATP + [3-methyl-2-oxobutanoate dehydrogenase (acetyl-transferring)] -> ADP + [3-methyl-2-oxobutanoate dehydrogenase (acetyl-transferring)] phosphate (phosphorylation of residue Ser293 of the E1alpha subunit of branched-chain ketoacid dehydrogenase, BCKDH)
Cofactors: ATP
Metals and ions: Mg2+ (required)
Function: malfunction (patients with homozygous BCKDK mutations display reductions in BCKDK messenger RNA and protein, E1alpha phosphorylation, and plasma branched-chain amino acids. Inactivating mutations in the gene BCKDK in consanguineous families are associated with autism, epilepsy, and intellectual disability, geno- and phenotyping, overview)
Variants: G671C (naturally occuring mutation, on chromosome 16, leads to the substitution of a highly conserved arginine with a proline at position 224 in BCKDK); identification of mutations from autism patients , e.g. in exon 4 (C466T) resulting in a premature stop codon at amino acid position 156, prior to the kinase domain, or a single base deletion (c.G222del) in exon 2 leading to frame-shift terminating the protein at position 74 of 412 amino acids, whole-exome sequencing from two consanguineous families; R224P (naturally occuring mutation, leading to disruption of the beta sheet in a flexible linker domain, structure modeling)
Names used: BCKD-kinase; branched chain ketoacid dehydrogenase kinase

Knapik-Czajka, M. Stimulation of rat liver branched-chain alpha-keto acid dehydrogenase activity by low doses of bezafibrate (2013), Toxicology, 306, 101-107.
Organisms: Rattus norvegicus
Natural substrates and products: ATP + [3-methyl-2-oxobutanoate dehydrogenase (acetyl-transferring)] -> ADP + [3-methyl-2-oxobutanoate dehydrogenase (acetyl-transferring)] phosphate (inactivation by phosphorylation of BCKDH)
Cofactors: ATP
Function: metabolism (the enzyme is involved in the regulation of the branched-chain alpha-keto acid dehydrogenase complex by inactivating it through phopshorylation, complex regulation and effects of the drug benzofibrate, overview)
Expression: down-regulated (enzyme expression is reduced by 5% by bezafibrate)
Source tissue: liver
Cloning: BDK semi-quantitative real-time PCR expression analysis
Names used: branched-chain alpha-keto acid dehydrogenase kinase

Garcia-Cazorla, A.; Oyarzabal, A.; Fort, J.; Robles, C.; Castejon, E.; Ruiz-Sala, P.; Bodoy, S.; Merinero, B.; Lopez-Sala, A.; Dopazo, J.; Nunes, V.; Ugarte, M.; Artuch, R.; Palacin, M.; Rodriguez-Pombo, P.; Alcaide, P.; Navarrete, R.; Sanz, P.; Font-Llitjos, M.; Vilaseca, M.A.; Ormaizabal, A.; P, P.r. Two novel mutations in the BCKDK (branched-chain keto-acid dehydrogenase kinase) gene are responsible for a neurobehavioral deficit in two pediatric unrelated patients (2014), Hum. Mutat., 35, 470-477.
Organisms: Homo sapiens
Protein: BMP1 (Q14874)
Natural substrates and products: ATP + [3-methyl-2-oxobutanoate dehydrogenase (acetyl-transferring)] -> ADP + [3-methyl-2-oxobutanoate dehydrogenase (acetyl-transferring)] phosphate
Variants: L389P (the mutation is associated with developmental delay, microcephaly, and neurobehavioral abnormalities); R174G (the mutation is associated with developmental delay, microcephaly, and neurobehavioral abnormalities)
Names used: BCKDK; branched-chain alpha-keto acid dehydrogenase kinase complex

Tso, S.C.; Gui, W.J.; Wu, C.Y.; Chuang, J.L.; Qi, X.; Skvora, K.J.; Dork, K.; Wallace, A.L.; Morlock, L.K.; Lee, B.H.; Hutson, S.M.; Strom, S.C.; Williams, N.S.; Tambar, U.K.; Wynn, R.M.; Chuang, D.T. Benzothiophene carboxylate derivatives as novel allosteric inhibitors of branched-chain alpha-ketoacid dehydrogenase kinase (2014), J. Biol. Chem., 289, 20583-20593.
Organisms: Homo sapiens, Mus musculus
Protein: BMP1 (Q14874) [Homo sapiens]; Bckdk (O55028) [Mus musculus]
Natural substrates and products: ATP + [3-methyl-2-oxobutanoate dehydrogenase (acetyl-transferring)] -> ADP + [3-methyl-2-oxobutanoate dehydrogenase (acetyl-transferring)] phosphate [Homo sapiens, Mus musculus]
Inhibitors (-): 3,6-dichlorobenzo[b]thiophene-2-carboxylic acid [Homo sapiens, Mus musculus]; 3-chloro-6-fluorobenzo[b]thiophene-2-carboxylic acid [Homo sapiens, Mus musculus]; N,N'-(1,2,5-oxadiazole-3,4-diyl)bis(3,6-dichlorobenzo[b]thiophene-2-carboxamide [Homo sapiens, Mus musculus]; N-(4-acetamido-1,2,5-oxadiazol-3-yl)-3,6-dichlorobenzo[b]thiophene-2-carboxamide [Homo sapiens, Mus musculus]
IC50: 0.00319 mM for 3,6-dichlorobenzo[b]thiophene-2-carboxylic acid (pH and temperature not specified in the publication) [Homo sapiens, Mus musculus]
Source tissue: heart [Mus musculus]; kidney [Mus musculus]; liver [Mus musculus]; lymphoblast [Homo sapiens]; MEF cell [Mus musculus]; muscle [Mus musculus]
Crystal structure: in complex with 3,6-dichlorobenzo[b]thiophene-2-carboxylic acid [Homo sapiens, Mus musculus]
Names used: BCKDC kinase [Homo sapiens, Mus musculus]; BDK [Homo sapiens, Mus musculus]; branched-chain alpha-ketoacid dehydrogenase kinase [Homo sapiens, Mus musculus]

Kadota, Y.; Toyoda, T.; Hayashi-Kato, M.; Kitaura, Y.; Shimomura, Y. Octanoic acid promotes branched-chain amino acid catabolisms via the inhibition of hepatic branched-chain alpha-keto acid dehydrogenase kinase in rats (2015), Metab. Clin. Exp., 64, 1157-1164.
Organisms: Rattus norvegicus
Protein: Bckdk (Q00972)
Natural substrates and products: ATP + [3-methyl-2-oxobutanoate dehydrogenase (acetyl-transferring)] -> ADP + [3-methyl-2-oxobutanoate dehydrogenase (acetyl-transferring)] phosphate
Inhibitors (-): negligible inhibition by butanoic acid and dodecanoic acid; octanoic acid; trioctanoin
Source tissue: liver
Names used: BCKDH kinase; BDK; branched-chain alpha-keto acid dehydrogenase kinase

Zigler, J.S.; Hodgkinson, C.A.; Wright, M.; Klise, A.; Sundin, O.; Broman, K.W.; Hejtmancik, F.; Huang, H.; Patek, B.; Sergeev, Y.; Hose, S.; Brayton, C.; Xaiodong, J.; Vasquez, D.; Maragakis, N.; Mori, S.; Goldman, D.; Hoke, A.; Sinha, D. A spontaneous missense mutation in branched chain keto acid dehydrogenase kinase in the rat affects both the central and peripheral nervous systems (2016), PLoS ONE, 11, e0160447.
Organisms: Rattus norvegicus
Protein: Bckdk (Q00972)
Natural substrates and products: ATP + [branched-chain keto-acid dehydrogenase (acetyl-transferring)] -> ADP + [branched-chain keto-acid dehydrogenase (acetyl-transferring)] phosphate (the enzyme phosphorylates Ser293 of the E1alpha subunit of branched-chain keto-acid dehydrogenase)
Localisation: mitochondrion
Source tissue: brain
Names used: BCKDK; branched chain keto acid dehydrogenase kinase; branched-chain alpha-keto dehydrogenase kinase

Hatazawa, Y.; Tadaishi, M.; Nagaike, Y.; Morita, A.; Ogawa, Y.; Ezaki, O.; Takai-Igarashi, T.; Kitaura, Y.; Shimomura, Y.; Kamei, Y.; Miura, S. PGC-1alpha-mediated branched-chain amino acid metabolism in the skeletal muscle (2014), PLoS ONE, 9, e91006.
Organisms: Mus musculus
Protein: Bckdk (O55028)
Natural substrates and products: ATP + [branched-chain a-keto acid dehydrogenase (acetyl-transferring)] -> ADP + [branched-chain a-keto acid dehydrogenase (acetyl-transferring)] phosphate
Expression: overexpression of peroxisome proliferator-activated receptor gamma coactivator-1alpha does not increase the expression of the enzyme
Source tissue: skeletal muscle
Names used: BCKDH kinase; BCKDK

Tso, S.C.; Qi, X.; Gui, W.J.; Chuang, J.L.; Morlock, L.K.; Wallace, A.L.; Ahmed, K.; Laxman, S.; Campeau, P.M.; Lee, B.H.; Hutson, S.M.; Tu, B.P.; Williams, N.S.; Tambar, U.K.; Wynn, R.M.; Chuang, D.T. Structure-based design and mechanisms of allosteric inhibitors for mitochondrial branched-chain alpha-ketoacid dehydrogenase kinase (2013), Proc. Natl. Acad. Sci. USA, 110, 9728-9733.
Organisms: Mus musculus
Protein: Bckdk (O55028)
Natural substrates and products: ATP + [3-methyl-2-oxobutanoate dehydrogenase (acetyl-transferring)] -> ADP + [3-methyl-2-oxobutanoate dehydrogenase (acetyl-transferring)] phosphate
Inhibitors (-): (2R)-2-chloro-3-phenylpropanoic acid; (2S)-2-chloro-3-phenylpropanoic acid; (R)-alpha-chloroisocaproate; (S)-alpha-chloroisocaproate; 2-oxoisocaproate; Clofibric acid; Hydrocinnamic acid; methylhydrocinnamic acid; phenylacetate; phenylbutyrate; phenylpyruvic acid
IC50: 0.0063 mM for (2S)-2-chloro-3-phenylpropanoic acid (at pH 7.5 and 25°C); 0.012 mM for (R)-alpha-chloroisocaproate (at pH 7.5 and 25°C); 0.0214 mM for (2R)-2-chloro-3-phenylpropanoic acid (at pH 7.5 and 25°C); 0.0338 mM for methylhydrocinnamic acid (at pH 7.5 and 25°C); 0.0431 mM for Hydrocinnamic acid (at pH 7.5 and 25°C); 0.0531 mM for phenylbutyrate (at pH 7.5 and 25°C); 0.0534 mM for (S)-alpha-chloroisocaproate (at pH 7.5 and 25°C); 0.0749 mM for 2-oxoisocaproate (at pH 7.5 and 25°C); 0.346 mM for phenylpyruvic acid (at pH 7.5 and 25°C); 0.812 mM for Clofibric acid (at pH 7.5 and 25°C); 1.27 mM for phenylacetate (at pH 7.5 and 25°C)
Localisation: mitochondrion
Crystal structure: in complex with (S)-alpha-chloro-phenylpropionic acid, hanging drop vapor diffusion method, using 12% (w/v) PEG-8000, 0.1 M Tris·HCl, pH 8.5, 1.3-1.5 M NaCl
Names used: BCKD kinase; BDK; branched-chain alpha-ketoacid dehydrogenase kinase

Noguchi, S.; Kondo, Y.; Ito, R.; Katayama, T.; Kazama, S.; Kadota, Y.; Kitaura, Y.; Harris, R.A.; Shimomura, Y. Ca2+-dependent inhibition of branched-chain alpha-ketoacid dehydrogenase kinase by thiamine pyrophosphate (2018), Biochem. Biophys. Res. Commun., 504, 916-920 .
Organisms: Rattus norvegicus
Protein: Bckdk (Q00972) (male Sprague-Dawley)
Natural substrates and products: ATP + [3-methyl-2-oxobutanoate dehydrogenase (acetyl-transferring)] -> ADP + [3-methyl-2-oxobutanoate dehydrogenase (acetyl-transferring)] phosphate
Inhibitors (-): thiamine diphosphate (Ca2+-dependent inhibition)
IC50: 0.0025 mM for thiamine diphosphate (pH 7.4, 30°C, in the presence of 0.001 mM Ca2+)
Localisation: mitochondrion
Source tissue: liver
Names used: BDK; branched-chain alpha-ketoacid dehydrogenase kinase

Xue, P.; Zeng, F.; Duan, Q.; Xiao, J.; Liu, L.; Yuan, P.; Fan, L.; Sun, H.; Malyarenko, O.S.; Lu, H.; Xiu, R.; Liu, S.; Shao, C.; Zhang, J.; Yan, W.; Wang, Z.; Zheng, J.; Zhu, F. BCKDK of BCAA catabolism cross-talking with the MAPK pathway promotes tumorigenesis of colorectal cancer (2017), EBioMedicine, 20, 50-60 .
Organisms: Homo sapiens
Protein: SPAC1B3.09c (O13874)
Natural substrates and products: ATP + mitogen-activated protein kinase kinase -> ADP + phosphorylated mitogen-activated protein kinase kinase (the enzyme promotes cell transformation or colorectal cancer by enhancing the MAPK signaling pathway through direct MEK phosphorylation)
Substrates and products: ATP + mitogen-activated protein kinase kinase -> ADP + phosphorylated mitogen-activated protein kinase kinase (phosphorylation of mitogen-activated protein kinase kinase (MEK) at Ser221)
Function: physiological function (rate-limiting enzyme in branched-chain amino acids catabolism); physiological function (rate-limiting enzyme in branched-chain amino acids catabolism, which plays an important role in many serious human diseases. The enzyme promotes cell transformation or colorectal cancer by enhancing the MAPK signaling pathway through direct mitogen-activated protein kinase kinase (MEK) phosphorylation, rather than by branched-chain amino acids catabolism)
Source tissue: colonic cancer cell line (the enzyme (BCKDK) is widely expressed in colorectal cancer patients, and patients that express higher levels of BCKDK have shorter survival times than those with lower levels)
Names used: BCKDK; branched-chain alpha-keto acid dehydrogenase kinase

Krishnan, B.; Massilamany, C.; Basavalingappa, R.H.; Gangaplara, A.; Kang, G.; Li, Q.; Uzal, F.A.; Strande, J.L.; Delhon, G.A.; Riethoven, J.J.; Steffen, D.; Reddy, J. Branched chain alpha-ketoacid dehydrogenase kinase 111-130, a T cell epitope that induces both autoimmune myocarditis and hepatitis in A/J mice (2017), Immun. Inflamm. Dis., 5, 421-434 .
Organisms: Mus musculus
Protein: Bckdk (O55028)
Function: physiological function (BCKDk contains multiple epitopes that can induce myocarditis. The BCKDk 111-130 is the primary epitope that induces both autoimmune myocarditis and hepatitis in A/J mice. The disease induced by BCKDk peptides can serve as a useful model to study the autoimmune events of inflammatory heart and liver diseases)
Localisation: mitochondrion
Names used: BCKDK; branched chain alpha-ketoacid dehydrogenase kinase

Samuel Zigler, J.; Hodgkinson, C.; Wright, M.; Klise, A.; Sundin, O.; Broman, K.; Hejtmancik, F.; Huang, H.; Patek, B.; Sergeev, Y.; Hose, S.; Brayton, C.; Xaiodong, J.; Vasquez, D.; Maragakis, N.; Mori, S.; Goldman, D.; Hoke, A.; Sinha, D. A spontaneous missense mutation in branched chain keto acid dehydrogenase kinase in the rat affects both the central and peripheral nervous systems (2016), PLoS ONE, 11, e0160447 .
Organisms: Rattus norvegicus
Protein: Bckdk (Q00972) (Sprague-Dawley)
Natural substrates and products: ATP + [3-methyl-2-oxobutanoate dehydrogenase (acetyl-transferring)] -> ADP + [3-methyl-2-oxobutanoate dehydrogenase (acetyl-transferring)] phosphate (the enzyme (BCKDK) phosphorylates Ser293 of the E1alpha subunit of the BCKDH protein, which catalyzes the rate-limiting step in the catabolism of the branched-chain amino acids (BCAAs), inhibiting 3-methyl-2-oxobutanoate dehydrogenase (acetyl-transferring) (BCKDH) and thereby, limiting breakdown of the BCAAs)
Substrates and products: ATP + [3-methyl-2-oxobutanoate dehydrogenase (acetyl-transferring)] -> ADP + [3-methyl-2-oxobutanoate dehydrogenase (acetyl-transferring)] phosphate
Function: physiological function (the enzyme (Bckdk) is an integral part of an enzyme complex located in the mitochondrial matrix of many tissues which regulates the levels of the branched-chain amino acids (BCAAs), leucine, isoleucine and valine)
Localisation: mitochondrial matrix
Source tissue: brain
Variants: circulating levels of the branched-chain amino acids (BCAAs) are reduced by 70-80% in animals homozygous for the mutation causing a phenotype named frogleg. The mutationis located within the kinase domain of Bckdk. The frogleg phenotype shares important characteristics with a previously described Bckdk knockout mouse and with human subjects with Bckdk mutations. The mutation affects both the central and peripheral nervous systems
Names used: BCKDK; branched chain keto acid dehydrogenase kinase

Xu, M.; Kitaura, Y.; Ishikawa, T.; Kadota, Y.; Terai, C.; Shindo, D.; Morioka, T.; Ota, M.; Morishita, Y.; Ishihara, K.; Shimomura, Y. Endurance performance and energy metabolism during exercise in mice with a muscle-specific defect in the control of branched-chain amino acid catabolism (2017), PLoS ONE, 12, e0180989 .
Organisms: Mus musculus
Protein: Bckdk (O55028)
Function: malfunction (the endurance performance enhanced by 2 weeks of running training is somewhat, but significantly less in BDK-mKO mice than in control mice. Skeletal muscle of BDK-mKO mice has low levels of glycogen. Catabolism of branched-chain amino acids (BCAAs) is greatly enhanced in the muscle of BDK-mKO mice and produces branched-chain acyl-carnitine, which induces perturbation of energy metabolism in the muscle)
Source tissue: muscle
Names used: BCKA dehydrogenase kinase; BDK